MNXR161234: Phospholipid: diacylglycerol acyltransferase (16:1(9Z)/20:5(5Z,8Z,11Z,14Z,17Z)/20:4(5Z,8Z,11Z,14Z))

Reaction: 1,2-Diacyl-sn-glycerol(16:1(9Z)/20:5(5Z,8Z,11Z,14Z,17Z)) + Phosphatidylcholine(20:5(5Z,8Z,11Z,14Z,17Z)/20:4(5Z,8Z,11Z,14Z)) = 1-20:5(5Z,8Z,11Z,14Z,17Z)-2-lysophosphatidylcholine + Triacylglycerol (16:1(9Z)/20:5(5Z,8Z,11Z,14Z,17Z)/20:4(5Z,8Z,11Z,14Z))
Not balanced or not checked.

The same reaction in each source database:
- BiGG PLDAGAT_HDE_EPA_ARA_PC_7_c (Phospholipid: diacylglycerol acyltransferase (16:1(9Z)/20:5(5Z,8Z,11Z,14Z,17Z)/20:4(5Z,8Z,11Z,14Z))): 1-20:5(5Z,8Z,11Z,14Z,17Z)-2-lysophosphatidylcholine + Triacylglycerol (16:1(9Z)/20:5(5Z,8Z,11Z,14Z,17Z)/20:4(5Z,8Z,11Z,14Z)) = 1,2-Diacyl-sn-glycerol(16:1(9Z)/20:5(5Z,8Z,11Z,14Z,17Z)) + Phosphatidylcholine(20:5(5Z,8Z,11Z,14Z,17Z)/20:4(5Z,8Z,11Z,14Z))
